Pathway figure: Hijacking of the mismatch repair system to cause CAG expansion and cell death in neurodegenerative disease
Paper: Hijacking of the mismatch repair system to cause CAG expansion and cell death in neurodegenerative disease. Cynthia T. McMurray. DNA Repair (Amst). ;7(7):1121-1134. PMC3215281, Figure 7
Automatic matches of the figure's words to Homo sapiens gene names (unchecked): FEN1, OGG1, XPA, PCNA, ERCC1

Caption: [A] The base excision repair model for expansion. Expansion can be directly induced under conditions of oxidation in mammalian cells. The 7,8-dihydro-8-oxo-guanine-DNA glycosylase [OGG1](green ball), a DNA glycosylase responsible for removal of oxidized guanines creates a single strand nick in the DNA. Together with the apo-endonucelase (APE)(blue ball) process the end to allow polymerase (Pol in red) to undertake gap-filling synthesis (dotted lines). The hairpins form by strand displacement together with any slippage that might occur during synthesis. The loading of FEN1 is inhibited on the hairpin since its 5’ end is hidden. The binding of MSH2/MSH3 stabilizes the repetitive hairpin, preventing flap removal. The slipped-stranded intermediate is converted into an expansion by an error-prone repair pathway. [B] The nucleotide excision repair model for expansion. There has been no direct data to support such an NER mechanism, to date. However, the hairpin can act as a complex lesion. After lesion recognition, a 10–20 nucleotide bubble is opened by TFIIH containing the XPB an XPD helicases followed by XPA binding. Strand cleavage occurs on the 5’ or 3’ side of the lesion by ERCC1/XPF and XPG, respectively. The hairpins lesion is removed, but small slipped structures form during gap filling synthesis by the replication machinery including RFC, PCNA processivity factor, and DNA polymerases δ/ε. The loops are sealed into the DNA with DNA ligase I, and processed to generate an expansion.
